Chorismate synthase (gene AROC, UniProt C4ZAX1, HMDBP12924); also called CS, 5-enolpyruvylshikimate-3-phosphate phospholyase

Organism: Agathobacter rectalis ATCC 33656
EC: 4.2.3.5
Specific function: Catalyzes the anti-1,4-elimination of the C-3 phosphate and the C-6 proR hydrogen from 5-enolpyruvylshikimate-3-phosphate (EPSP) to yield chorismate, which is the branch point compound that serves as the starting substrate for the three terminal pathways of aromatic amino acid biosynthesis. This reaction introduces a second double bond into the aromatic ring system.
Domains: Chorismate_synt (PF01264)

Associated metabolites:
D-Erythrose

Pathways:
Biosynthesis of amino acids (map01230); Biosynthesis of secondary metabolites (map01110); chorismate biosynthesis; Phenylalanine, tyrosine and tryptophan biosynthesis (map00400)

Gene Ontology:
Biological process: cellular amino acid biosynthetic process; aromatic amino acid family biosynthetic process; chorismate biosynthetic process
Molecular function: chorismate synthase activity

References:
PMID 19321416